Organism: Homo sapiens

Steps (the source gives no order; links and order are inferred where one step's product is used by another):

Step 1. Complex assembly
Inputs: 2 PDGFRA [plasma membrane] + PDGFA-B-C [extracellular region]
Outputs: PDGF/PDGFRA {active}
Where:
  PDGF/PDGFRA {active} = complex of 2 PDGFRA {O4'-phospho-L-tyrosine at 849}, PDGFA-B-C
Evidence (PubMed): 2544881, 11297552
Followed by: step 7, step 9, step 10, step 14, step 15, step 11, step 16, step 12, step 17, step 13, step 2

Step 2.
Inputs: PLCgamma1 (PLCG1)
Outputs: PLCgamma1 (PLCG1) {active, O4'-phospho-L-tyrosine at 782, O4'-phospho-L-tyrosine at 1253}
Takes place in: plasma membrane
Enzyme or catalyst: PDGF/PDGFRA {active}
Evidence (PubMed): 7535778
Followed by: step 3

Step 3.
Inputs: PI-4-5-P2
Outputs: IP3 + DAG
Enzyme or catalyst: PLCgamma1 (PLCG1) {active, O4'-phospho-L-tyrosine at 782, O4'-phospho-L-tyrosine at 1253} [plasma membrane]
Followed by: step 6, step 4

Step 4.
Inputs: PKC (PRRT2)
Outputs: PKC (PRRT2) {active}
Enzyme or catalyst: Ca2+ [cytoplasm] | DAG
Followed by: step 5

Step 5.
Inputs: ELK1
Outputs: ELK1 {active, O-phospho-L-serine at 383, O-phospho-L-serine at 389}
Takes place in: nucleus
Enzyme or catalyst: PKC (PRRT2) {active}
Followed by: step 23, step 21

Step 6. Transport
Inputs: Ca2+
Outputs: Ca2+ [cytoplasm]
Enzyme or catalyst: IP3

Step 7. Complex assembly
Inputs: PDGF/PDGFRA {active} + Crk [cytoplasm]
Outputs: PDGF/PDGFRA/Crk {active}
Where:
  PDGF/PDGFRA/Crk {active} = complex of 2 PDGFRA {O4'-phospho-L-tyrosine at 849}, PDGFA-B-C, Crk
Evidence (PubMed): 9546424, 10733900
Followed by: step 8

Step 8. Complex assembly
Inputs: C3G (RAPGEF1) + PDGF/PDGFRA/Crk {active}
Outputs: PDGF/PDGFRA/Crk/C3G {active}
Where:
  PDGF/PDGFRA/Crk/C3G {active} = complex of 2 PDGFRA {O4'-phospho-L-tyrosine at 849}, C3G (RAPGEF1), PDGFA-B-C, Crk

Step 9.
Inputs: JAK1
Outputs: JAK1 {active, O4'-phospho-L-tyrosine at 1022}
Enzyme or catalyst: PDGF/PDGFRA {active}
Evidence (PubMed): 9788278
Followed by: JAK-STAT cascade

Step 10. Complex assembly
Inputs: Shb + PDGF/PDGFRA {active}
Outputs: PDGF/PDGFRA/SHB {active}
Where:
  PDGF/PDGFRA/SHB {active} = complex of 2 PDGFRA {O4'-phospho-L-tyrosine at 849}, Shb {O4'-phospho-L-tyrosine}, PDGFA-B-C
Evidence (PubMed): 10837138
Followed by: actin cytoskeleton reorganization

Step 11.
Inputs: SHC/Grb2/SOS1
Outputs: SHC/Grb2/SOS1 {active}
Enzyme or catalyst: PDGF/PDGFRA {active}
Where:
  SHC/Grb2/SOS1 = complex of Grb2, SHC (SHC1), SOS1
  SHC/Grb2/SOS1 {active} = complex of Grb2, SHC (SHC1), SOS1
Evidence (PubMed): 9737716
Followed by: Ras protein signal transduction, positive regulation of JUN kinase activity

Step 12. Complex assembly
Inputs: alphaV Integrin (ITGAV) + PDGF/PDGFRA {active}
Outputs: PDGF/PDGFRA/alphav Integrin {active}
Where:
  PDGF/PDGFRA/alphav Integrin {active} = complex of alphaV Integrin (ITGAV), 2 PDGFRA {O4'-phospho-L-tyrosine at 849}, PDGFA-B-C
Evidence (PubMed): 11953315
Followed by: oligodendrocyte development

Step 13. Complex assembly
Inputs: Shf + PDGF/PDGFRA {active}
Outputs: PDGF/PDGFRA/Shf {active}
Where:
  PDGF/PDGFRA/Shf {active} = complex of Shf {O4'-phospho-L-tyrosine}, 2 PDGFRA {O4'-phospho-L-tyrosine at 849}, PDGFA-B-C
Evidence (PubMed): 11095946
Followed by: cell proliferation

Step 14.
Inputs: PI3K {form 2}
Outputs: PI3K {active, form 1}
Takes place in: plasma membrane
Enzyme or catalyst: PDGF/PDGFRA {active}
Where:
  PI3K {form 2} = complex of P110-alpha (PIK3CA), PIK3R1
  PI3K {active, form 1} = complex of P110-alpha (PIK3CA), PIK3R1
Evidence (PubMed): 10497192

Step 15. Complex assembly
Inputs: Caveolin-1 (CAV1) + PDGF/PDGFRA {active}
Outputs: PDGF/PDGFRA/Caveolin-1 {active}
Where:
  PDGF/PDGFRA/Caveolin-1 {active} = complex of Caveolin-1 (CAV1), 2 PDGFRA {O4'-phospho-L-tyrosine at 849}, PDGFA-B-C
Evidence (PubMed): 10066366

Step 16. Complex assembly
Inputs: Caveolin-3 (CAV3) + PDGF/PDGFRA {active}
Outputs: PDGF/PDGFRA/Caveolin-3 {active}
Where:
  PDGF/PDGFRA/Caveolin-3 {active} = complex of Caveolin-3 (CAV3), 2 PDGFRA {O4'-phospho-L-tyrosine at 849}, PDGFA-B-C

Step 17. Complex assembly
Inputs: CRKL [cytoplasm] + PDGF/PDGFRA {active}
Outputs: PDGF/PDGFRA/CRKL {active}
Where:
  PDGF/PDGFRA/CRKL {active} = complex of CRKL, 2 PDGFRA {O4'-phospho-L-tyrosine at 849}, PDGFA-B-C
Evidence (PubMed): 9546424

Step 18.
Inputs: Jun
Outputs: Jun {active}
Takes place in: nucleus
Inhibitors (-): CK2A1 (CSNK2A1)
Followed by: step 19

Step 19. Complex assembly
Inputs: Fos {active} + Jun {active}
Outputs: JUN/FOS
Takes place in: nucleus
Where:
  JUN/FOS = complex of Jun, Fos
Followed by: step 20

Step 20. Gene expression
Product: Fos
Takes place in: nucleus
Positive regulators: JUN/FOS
Followed by: step 21, cell proliferation

Step 21.
Inputs: Fos
Outputs: Fos {active}
Takes place in: nucleus
Enzyme or catalyst: ELK1 {active, O-phospho-L-serine at 383, O-phospho-L-serine at 389}
Evidence (PubMed): 9737716
Followed by: step 19

Step 22.
Inputs: SRF
Outputs: SRF {active}
Takes place in: nucleus
Enzyme or catalyst: CK2A1 (CSNK2A1) {active}
Followed by: step 23

Step 23. Complex assembly
Inputs: SRF {active} + ELK1 {active, O-phospho-L-serine at 383, O-phospho-L-serine at 389}
Outputs: ELK1/SRF {active, form 1}
Takes place in: nucleus
Where:
  ELK1/SRF {active, form 1} = complex of ELK1 {O-phospho-L-serine at 383, O-phospho-L-serine at 389}, 2 SRF

Members (22): CAV1, CAV3, CRK, CRKL, CSNK2A1, ELK1, FOS, GRB2, ITGAV, JAK1, JUN, PDGFRA, PIK3CA, PIK3R1, PLCG1, PRRT2, RAPGEF1, SHB, SHC1, SHF, SOS1, SRF

Name of the pathway: PDGFR-alpha signaling pathway
NCI-Nature Pathway Interaction Database pdgfrapathway

Outcomes:
- JAK-STAT cascade: positive regulators: JAK1 {active, O4'-phospho-L-tyrosine at 1022}
- actin cytoskeleton reorganization: positive regulators: PDGF/PDGFRA/SHB {active}
- Ras protein signal transduction: positive regulators: SHC/Grb2/SOS1 {active}
- oligodendrocyte development: positive regulators: PDGF/PDGFRA/alphav Integrin {active}
- positive regulation of JUN kinase activity: positive regulators: SHC/Grb2/SOS1 {active}
- cell proliferation: positive regulators: PDGF/PDGFRA/Shf {active}